ADAM8: pathway-derived functional interactions
Reactome functional interaction network. Organism: Homo sapiens.

ADAM8 is functionally linked, without direction, to [same complex, shared input] ITGA9, ITGB1.